6-phosphofructo-2-kinase/fructose-2,6-bisphosphatase 3 (gene PFKFB3, UniProt Q16875, HMDBP00796, locus 10p15.1); also called 6-phosphofructo-2-kinase, 6PF-2-K/Fru-2,6-P2ase 3, 6PF-2-K/Fru-2,6-P2ase brain/placenta-type isozyme, Fructose-2,6-bisphosphatase, PFK/FBPase 3, Renal carcinoma antigen NY-REN-56, iPFK-2

Organism: Homo sapiens
Type: enzyme
EC: 2.7.1.105, 3.1.3.46
General function: Involved in catalytic activity
Specific function: Synthesis and degradation of fructose 2,6-bisphosphate.
Domains: PGAM (PF00300), 6PF2K (PF01591)

Reactions
reaction R02731 (experimental data)

Pathways
Fructose and mannose metabolism (map00051); HIF-1 signaling pathway (map04066)

Associated metabolites
2-Phosphoglyceric acid; Adenosine triphosphate; D-Fructose 2,6-bisphosphate; ADP; Phosphate; Water; Beta-D-Fructose 6-phosphate; Fructose 6-phosphate

Gene Ontology
Biological process: small molecule metabolic process; glycolysis; fructose metabolic process; fructose 2,6-bisphosphate metabolic process
Cellular component: cytosol
Function: atp binding; binding; catalytic activity; transferase activity; transferase activity, transferring phosphorus-containing groups; nucleoside binding; purine nucleoside binding; adenyl nucleotide binding; adenyl ribonucleotide binding; phosphotransferase activity, alcohol group as acceptor; phosphofructokinase activity; 6-phosphofructo-2-kinase activity
Molecular function: fructose-2,6-bisphosphate 2-phosphatase activity; ATP binding; 6-phosphofructo-2-kinase activity
Process: metabolic process; small molecule metabolic process; fructose metabolic process; fructose 2,6-bisphosphate metabolic process; alcohol metabolic process; monosaccharide metabolic process; hexose metabolic process

References
PMID 15489334, PMID 18669648, PMID 19690332, PMID 15164054, PMID 10508479, PMID 8830046, PMID 10072580, PMID 10077634